Caption: Proposal of the status of the L-arginine/NO pathway in the haemolytic-uraemic syndrome (HUS) in childhood. The enzyme NOS converts L-arginine into L-citrulline (not shown) and NO which plays multiple physiological roles. NO autooxidizes to nitrite. In red blood cells, NO is oxidized to nitrate. Nitrite and nitrate are excreted in the urine. By far the major part of L-arginine participates in the urea cycle and is utilized in protein synthesis. PRMT methylate L-arginine in proteins and methylated proteins are hydrolyzed to the soluble L-arginine derivates SDMA, LMMA, and ADMA. LMMA and ADMA act as inhibitors of NOS, thus controlling NO synthesis. ADMA is hydrolyzed by DDAH to L-citrulline (not shown) and DMA which is excreted in the urine. The status of the L-arginine/NO pathway can be described satisfactorily by measuring nitrite, nitrate, ADMA, L-arginine, and DMA in plasma or serum and urine. In HUS, NO and ADMA biosynthesis is diminished, whereas DDAH activity is not altered. Oxidative stress is elevated, haemolysis is increased, which releases Hb that in turn elevates oxidative stress, thus finally establishing a vicious circle. Minus means diminished; plus means increased. Abbreviations used in this Figure: ADMA: asymmetric dimethylarginine; DDAH: dimethylarginine dimethylaminohydrolase; DMA: dimethylamine; LMMA: monomethyl arginine; NOS: nitric oxide synthase; PRMT: protein arginine methyl transferase; SDMA: symmetric dimethylarginine.
Paper: L-Arginine/NO Pathway Is Altered in Children with Haemolytic-Uraemic Syndrome (HUS). Nele Kirsten Kanzelmeyer, et al. Oxid Med Cell Longev. 2014;2014:203512. PMC3976927, F7
Pathway figure: Proposal of the status of the L-arginine/NO pathway in the haemolytic-uraemic syndrome (HUS) in childhood
